An enzyme

Reaction
- S-adenosyl-L-methionine + guanine1207 in 16S rRNA = S-adenosyl-L-homocysteine + N2-methylguanine1207 in 16S rRNA

Reactions in KEGG
- S-Adenosyl-L-methionine + rRNA <=> S-Adenosyl-L-homocysteine + rRNA containing N2-methylguanine (R07234)

Substrates
- S-adenosyl-L-methionine; guanine1207 in 16S rRNA

Products
- S-adenosyl-L-homocysteine; N2-methylguanine1207 in 16S rRNA

The enzyme described above: 16S rRNA (guanine1207-N2)-methyltransferase
EC 2.1.1.172
Class: Transferases > Transferring one-carbon groups > Methyltransferases
Systematic name: S-adenosyl-L-methionine:16S rRNA (guanine1207-N2)-methyltransferase
Also called: m2G1207 methyltransferase

Comment
- The enzyme reacts well with 30S subunits reconstituted from 16S RNA transcripts and 30S proteins but is almost inactive with the corresponding free RNA [1]. The enzyme specifically methylates guanine1207 at N2 in 16S rRNA.

Orthologs
- 16S rRNA (guanine1207-N2)-methyltransferase (rsmC, K00564): E. coli rsmC

History
- EC 2.1.1.172 created 1976 as EC 2.1.1.52, part transferred 2010 to EC 2.1.1.172

References
- Tscherne JS et al. Purification, cloning, and characterization of the 16 S RNA m2G1207 methyltransferase from Escherichia coli. J Biol Chem 274:924-9 (1999) PMID:9873033
- Sunita S et al. Functional specialization of domains tandemly duplicated within 16S rRNA methyltransferase RsmC. Nucleic Acids Res 35:4264-74 (2007) PMID:17576679
